EC 2.4.1.176: gibberellin beta-D-glucosyltransferase

Reaction catalysed:
- gibberellin A3 + UDP-alpha-D-glucose = gibberellin A3 O-beta-D-glucoside + UDP + H(+)
Comments:
- Acts on the plant hormone gibberellin GA3 and related compounds.
Class: Transferases (EC 2.-.-.-) > Glycosyltransferases (EC 2.4.-.-) > Hexosyltransferases (EC 2.4.1.-)
Rhea reactions: gibberellin A3 + UDP-alpha-D-glucose = gibberellin A3 O-beta-D-glucoside + UDP + H(+) (RHEA:20025)
